Class: enzyme

Ligands:
1. Approved drug: umbralisib (inhibitor, inhibition; pEC50 5.2; human; PMID 27784673)
2. IC261 (inhibitor, inhibition; pIC50 6.0; human; PMID 10749871)
3. PF-4800567 (inhibitor, inhibition, selective; pIC50 7.5; human; PMID 19458106)
4. PF-670462 (inhibitor, inhibition; pIC50 8.1; human; PMID 17502429)
5. SR-4133 (inhibitor, inhibition; pIC50 7.2; human; PMID 37204207)

Target: casein kinase 1 epsilon
Family: Casein kinase 1 (CK1) family
Genes: human CSNK1E; mouse Csnk1e; rat Csnk1e